LGE1 (SGD:S000005976)
Organism: Saccharomyces cerevisiae S288C
Type: Gene Ontology causal activity model

Annotated activities:
- LGE1 has molecular condensate scaffold activity; occurs in nucleus [direct assay, physical interaction: PMID 32214243]
- LGE1 acts in subtelomeric heterochromatin formation [mutant phenotype, no data found: GO_REF:0000015, PMID 37431950]
- LGE1 acts in regulation of cell size [high throughput mutant phenotypic: PMID 12089449]
- LGE1 acts in premeiotic DNA replication [mutant phenotype: PMID 18069899]
Other statements:
- LGE1 (located in nucleus) [high throughput direct assay: PMID 14562095]